Pathway figure: Modulating Inflammation through the Negative Regulation of NFKB Signaling
Paper: Modulating Inflammation through the Negative Regulation of NF-κB Signaling. Daniel E. Rothschild, et al. J Leukoc Biol. 2018 Feb 1 :10.1002/JLB.3MIR0817-346RRR. PMC6135699, F2
Candidate Homo sapiens genes, from OCR of the figure and alias matching: TLR4, MAL, MYD88, IRAK1, TRAF6, TAB2, TAB3, RELA, TNF

Caption: The canonical NF-κB pathway can be stimulated by a variety of receptors, but here we depict TLR4 activation. Upon binding LPS, TLR4 homo-dimerizes and the resultant conformational change recruits Mal and MyD88. This in turn recruits IRAK-4 and IRAK-1 and the proximity results in IRAK-1 phosphorylation by IRAK-4. Phosphorylated IRAK-1 leaves the receptor complex and engages with TRAF6, which interacts with the enzyme complex Uev1A and Ubc13. This leads to lysine-63 polyubiquinitaion of TRAF6, followed by the docking of TAB 2/3 and TAK1. TAK1 becomes auto-phosphorylated and activates the IKK complex by phosphorylating the IKKβ subunit, liberating p50 and RelA to translocate into the nucleus.
